Curated chemical-gene interactions, Comparative Toxicogenomics Database
Organism: organism not stated

The compound results in increased activity of protein:
- HTR3A (PMID 9736758)

Interactions in context:
- the compound results in increased activity of [HTR3A protein binds to CHRNA4 protein] (PMID 9736758)

Compound: 2-methyl-5-HT (MeSH C045918)
